grxcr1a (ZFIN:ZDB-GENE-160113-42)
GO-CAM causal activity model. Organism: Danio rerio.

Annotated activities:
- grxcr1a acts causally upstream of or within auditory receptor cell morphogenesis [mutant phenotype: PMID 30380418]